Organism: Homo sapiens

Components:
- SMARCA5 (SWI/SNF-related matrix-associated actin-dependent regulator of chromatin subfamily A member 5, UniProt O60264)
- BAZ2A (Bromodomain adjacent to zinc finger domain protein 2A, UniProt Q9UIF9)

Reactome: R-HSA-427339
Evidence: biological system reconstruction evidence based on orthology evidence used in manual assertion (ECO:0005544)

Complex: NoRC chromatin remodelling complex
Complex Portal accession: CPX-432
Also called: Tip5:Sucrose nonfermenting protein 2 homolog; Nucleolar remodeling complex; Tip5:SWI/SNF-related matrix-associated actin-dependent regulator of chromatin subfamily A member 5; Tip5:Smarca5; TTF-I-interacting protein 5:Sucrose nonfermenting protein 2 homolog; Baz2a:Snf2h; TTF-I-interacting protein 5:Snf2h; Tip5:Snf2h; Baz2a:SWI/SNF-related matrix-associated actin-dependent regulator of chromatin subfamily A member 5

ATP-dependent nucleosome remodeling complex that represses ribosomal gene transcription. NoRC is targeted to rDNA by the interaction of its subunit BAZ2A with TTF1 [P43699] bound to the promoter-proximal target site. NoRC also binds to 150-300 nt RNAs that are complementary to the rDNA promoter (transcripts originating from the intergenic spacer that separates rRNA genes). NoRC remodels nucleosomes at the rDNA promoter and recruits histone deacetylases (e.g. Hdac1, Hdac2), histone methyltransferase and DNA methyltransferases (e.g. Dnmt1, Dnmt3b) leading to heterochromatin formation and transcriptional silencing. The interaction of NoRC with the short RNA transcripts is mediated by the TAM domain of BAZ2A and it is required for NoRC binding to chromatin and heterochromatin formation.

Properties: BAZ2A, the largest subunit of the NoRC complex, has the following domains important for the complex function: MBD (methyl-CpG-binding) / TAM domain is a DNA binding region and PHD finger/Bromodomain at the c-terminus that interacts with the acetylated histone H4K16.

Gene Ontology: DNA methylation-dependent heterochromatin formation (GO:0006346); NoRC complex (GO:0090536); RNA binding (GO:0003723); histone deacetylase binding (GO:0042826); histone reader activity (GO:0140566); RNA polymerase I transcription regulatory region sequence-specific DNA binding (GO:0001163); heterochromatin assembly (GO:0031507); chromatin silencing at rDNA (GO:0000183); negative regulation of transcription from RNA polymerase I promoter (GO:0016479); nucleolus (GO:0005730)